unm_tu235b (ZFIN:ZDB-GENE-070117-372)
Organism: Danio rerio
Type: Gene Ontology causal activity model

Annotated activities:
- ZDB-GENE-070117-372 acts causally upstream of or within developmental pigmentation [mutant phenotype: PMID 9007256]